A KEGG ortholog group

This ortholog is CRISPR-associated protein Csx17.
KEGG ortholog K19136
Symbol: csx17
